Reaction: UDP (MNXM1102128) + 17alpha-sitoindoside IX (MNXM1378056) + H(+) (MNXM1) = UDP-alpha-D-glucose (MNXM1364019) + 17alpha-hydroxywithaferin A (MNXM1378054)
Mass and charge balanced.
Compounds:
- UDP (MNXM1102128; chebi:58223), C9H11N2O12P2, charge -3, SMILES O=C1C=CN([C@@H]2O[C@H](COP(=O)([O-])OP(=O)([O-])[O-])[C@@H](O)[C@H]2O)C(=O)N1
- 17alpha-sitoindoside IX (MNXM1378056; chebi:193029), C34H48O12, charge 0, SMILES CC1=C(CO[C@@H]2O[C@H](CO)[C@@H](O)[C@H](O)[C@H]2O)C(=O)O[C@@H]([C@@H](C)[C@@]2(O)CC[C@H]3[C@@H]4C[C@H]5O[C@]56[C@@H](O)C=CC(=O)[C@]6(C)[C@H]4CC[C@@]32C)C1
- H(+) (MNXM1; mnx:PROTON), H, charge 1, SMILES [H+]
- UDP-alpha-D-glucose (MNXM1364019; chebi:58885), C15H22N2O17P2, charge -2, SMILES O=C1C=CN([C@@H]2O[C@H](COP(=O)([O-])OP(=O)([O-])O[C@H]3O[C@H](CO)[C@@H](O)[C@H](O)[C@H]3O)[C@@H](O)[C@H]2O)C(=O)N1
- 17alpha-hydroxywithaferin A (MNXM1378054; chebi:193027), C28H38O7, charge 0, SMILES CC1=C(CO)C(=O)O[C@@H]([C@@H](C)[C@@]2(O)CC[C@H]3[C@@H]4C[C@H]5O[C@]56[C@@H](O)C=CC(=O)[C@]6(C)[C@H]4CC[C@@]32C)C1

The same reaction in each source database:
- MetaCyc: UDP-alpha-D-glucose + 17alpha-hydroxy-withaferin A => UDP + 17alpha-hydroxy-sitoindoside IX + H+
- Rhea: 17alpha-hydroxywithaferin A + UDP-alpha-D-glucose = 17alpha-sitoindoside IX + UDP + H(+)

Names: sterol 27-beta-glucosyltransferase
EC numbers: 2.4.1.385 (sterol 27-beta-glucosyltransferase)
Source identifiers: MetaCyc RXN-22446, Rhea 73847
MetaNetX MNXR201997
